Chorismate mutase 1, chloroplastic (CM1, UniProt P42738)

Organism: Arabidopsis thaliana
EC: 5.4.99.5

Reactions catalysed
Chorismate => Prephenate

Function
May play a role in chloroplast biogenesis.